Organism: Arabidopsis thaliana

Receptors in cell-cell communication lists:
- CAM1 (Calmodulin-1): listed by PlantPhoneDB; from STRING; from BIOGRID
- LTPG2 (Non-specific lipid transfer protein GPI-anchored 2): listed by PlantPhoneDB; from STRING

Ligand: LP1